Ortholog: interleukin-1 receptor-associated kinase 3
KEGG ortholog K04732
Symbol: IRAK3
EC: 2.7.11.1

## Pathways
- Neurotrophin signaling pathway (map04722)

## Diseases
- Asthma (H00079)

## Functional classification
- KEGG Orthology (KO) > Brite Hierarchies > Protein families: metabolism > Protein kinases
- Enzymes > 2. Transferases > 2.7  Transferring phosphorus-containing groups > 2.7.11  Protein-serine/threonine kinases > 2.7.11.1  non-specific serine/threonine protein kinase
- Protein kinases > Serine/threonine kinases: TKL group > IRAK family

## Genes in model organisms
- Homo sapiens (human): IRAK3
- Mus musculus (house mouse): Irak3
- Rattus norvegicus (rat): Irak3
- Danio rerio (zebrafish): irak3

## References
- Janssens S and Beyaert R. Functional diversity and regulation of different interleukin-1 receptor-associated kinase (IRAK) family members. Mol Cell 11:293-302 (2003) PMID:12620219
- Wesche H et al. IRAK-M is a novel member of the Pelle/interleukin-1 receptor-associated kinase (IRAK) family. J Biol Chem 274:19403-10 (1999) PMID:10383454
